Tetrahydrofolate interconversion in Lachnoclostridium phytofermentans (strain ATCC 700394 / DSM 18823 / ISDg) (Clostridium phytofermentans)

Class: One-carbon metabolism

Member: Formate--tetrahydrofolate ligase, gene fhs (Cphy_2752), UniProt A9KNJ5, EC 6.3.4.3
  (6S)-5,6,7,8-tetrahydrofolate + formate + ATP = (6R)-10-formyltetrahydrofolate + ADP + phosphate [RHEA:20221]
  Evidence for the pathway: by sequence model
Member: Bifunctional protein FolD, gene folD (Cphy_2456), UniProt A9KLS3, EC 1.5.1.5, 3.5.4.9
  (6R)-5,10-methylene-5,6,7,8-tetrahydrofolate + NADP(+) = (6R)-5,10-methenyltetrahydrofolate + NADPH [RHEA:22812]
  (6R)-5,10-methenyltetrahydrofolate + H2O = (6R)-10-formyltetrahydrofolate + H(+) [RHEA:23700]
  Function: Catalyzes the oxidation of 5,10-methylenetetrahydrofolate to 5,10-methenyltetrahydrofolate and then the hydrolysis of 5,10-methenyltetrahydrofolate to 10-formyltetrahydrofolate.
  Evidence for the pathway: by sequence model
Member: Serine hydroxymethyltransferase, gene glyA (Cphy_3274), UniProt A9KSH6, EC 2.1.2.1
  (6R)-5,10-methylene-5,6,7,8-tetrahydrofolate + glycine + H2O = (6S)-5,6,7,8-tetrahydrofolate + L-serine [RHEA:15481]
  Cofactors: pyridoxal 5'-phosphate
  Location: Cytoplasm
  Evidence for the pathway: by sequence model
